# thiamine-phosphate diphosphorylase
KEGG ortholog K21220
Symbol: thiN
EC: 2.5.1.3

Reactions catalysed:
- 4-Amino-5-hydroxymethyl-2-methylpyrimidine diphosphate + 4-Methyl-5-(2-phosphooxyethyl)thiazole <=> Diphosphate + Thiamin monophosphate (R03223)
- 4-Amino-5-hydroxymethyl-2-methylpyrimidine diphosphate + 2-(2-Carboxy-4-methylthiazol-5-yl)ethyl phosphate <=> Thiamin monophosphate + Diphosphate + CO2 (R10712)

Pathways:
- Thiamine metabolism (map00730)
- Metabolic pathways (map01100)
- Biosynthesis of cofactors (map01240)

Modules:
- Thiamine biosynthesis, archaea, AIR (+ NAD+) => TMP/TPP (M00896)

Functional classification:
- Enzymes > 2. Transferases > 2.5  Transferring alkyl or aryl groups, other than methyl groups > 2.5.1  Transferring alkyl or aryl groups, other than methyl groups (only sub-subclass identified to date) > 2.5.1.3  thiamine phosphate synthase

Cross-references:
- COG: COG1992
- GO: 0004789

References:
- Morett E et al. Systematic discovery of analogous enzymes in thiamin biosynthesis. Nat Biotechnol 21:790-5 (2003) doi:10.1038/nbt834
